Pathway figure: Transcriptional control of hepatic lipid metabolism by SREBP and ChREBP
Paper: Transcriptional control of hepatic lipid metabolism by SREBP and ChREBP. Xu Xu, et al. Semin Liver Dis. ;33(4):301-311. PMC4035704, Figure 3
Candidate Homo sapiens genes, from OCR of the figure and alias matching: FOXO1, RHEB, TSC2, TSC1

Caption: Insulin activates SREBP-1 through multiple mechanisms. Insulin stimulates SREBP-1c transcription, promotes proteolytic processing, facilitates the nuclear import of the the processed protein, and suppresses the proteosomal degradation of SREBP-1.
